# Oxygen transport
Organism: Homo sapiens
Source: UniProt keyword, keyword

Members (10):
1. HBA2, HBB, HBD, HBE1, HBG1, HBG2, HBM, HBQ1, HBZ, MB